methyltransferase
KEGG ortholog K00562
Symbol: INMT, TEMT
EC: 2.1.1.49, 2.1.1.96

[Reactions catalysed]
* S-Adenosyl-L-methionine + Tryptamine <=> S-Adenosyl-L-homocysteine + N-Methyltryptamine (R02174)
* S-Adenosyl-L-methionine + Serotonin <=> S-Adenosyl-L-homocysteine + N-Methylserotonin (R02910)
* S-Adenosyl-L-methionine + Dimethyl selenide <=> S-Adenosyl-L-homocysteine + Trimethylselenonium (R09370)

[Pathways]
* Tryptophan metabolism (map00380)
* Selenocompound metabolism (map00450)
* Metabolic pathways (map01100)

[Functional classification]
* Enzymes > 2. Transferases > 2.1  Transferring one-carbon groups > 2.1.1  Methyltransferases > 2.1.1.49  amine N-methyltransferase
* Enzymes > 2. Transferases > 2.1  Transferring one-carbon groups > 2.1.1  Methyltransferases > 2.1.1.96  thioether S-methyltransferase

[Genes in model organisms]
* Homo sapiens (human): INMT
* Mus musculus (house mouse): Inmt
* Rattus norvegicus (rat): Inmt

[Cross-references]
* GO: 0030748 0004790

[References]
* Thompson MA et al. Human indolethylamine N-methyltransferase: cDNA cloning and expression, gene cloning, and chromosomal localization. Genomics 61:285-97 (1999) doi:10.1006/geno.1999.5960
